Candidate Homo sapiens genes, from OCR of the figure and alias matching: HGF, EGFR, ALK, GRB2, STAT3

Caption: The schematic diagram of c-mesenchymal–epithelial transition (c-MET) activation signaling pathways. Activated c-MET binds adaptor molecules GRB-1 and GRB-2, and then they recruit Ras/Raf, SH2 containing protein tyrosine phosphatase (Shp2), STAT3/5, and PI3K signals. In addition, activation of other receptor tyrosine kinases (RTKs) signaling molecules (HER2, VEGFR, EGFR, and ALK) may cross-talk with the c-MET, further recruiting PI3K, ERK, and STAT3/5 signals. These downstream signals are involved in regulating cell morphogenesis, survival, proliferation, and invasion. Inhibition of the HGF/c-MET pathway can be achieved through c-MET kinase inhibitors (TKIs), anti-HGF monoclonal antibodies (Anti-HGF Ab), and anti-MET monoclonal antibodies (Anti-MET Ab). HGF, hepatocyte growth factor; ALK, anaplastic lymphoma kinase; JAK, Janus kinase; STAT3/5, signal transducers and activators of transcription 3/signal transducers and activators of transcription 5; HER2, human epidermal growth factor receptor 2; VEGFR, vascular endothelial growth factor receptor 2; EGFR, epidermal growth factor receptor; P, phosphorylation; GRB, growth factor receptor-bound protein; SOS, son of sevenless; Ras, GTPases and key transducers of receptor tyrosine kinase; Raf, raf kinase, effector of Ras; PI3K, phosphatidylinositide 3-kinases; AKT, protein kinase B; ERK, extracellular regulated protein kinases; MAPK, mitogen-activated protein kinase.
Paper: HGF/c-MET: A Promising Therapeutic Target in the Digestive System Cancers. Hongli Zhang, et al. Int J Mol Sci. 2018 Nov;19(11):3295. PMC6274736, F1
Pathway figure: Schematic diagram of c-mesenchymal–epithelial transition (c-MET) activation signaling pathways
